Curated chemical-gene interactions, Comparative Toxicogenomics Database
Organism: Homo sapiens

Effects on cell and tissue processes:
- the compound results in decreased ATP biosynthetic process, in Hep G2 Cells (PMID 28645576)
- the compound results in decreased ATP biosynthetic process, in Hepatocytes, Cell Line (PMID 28645576)
- the compound results in increased cell death, in Hep G2 Cells (PMID 28645576)
- the compound results in decreased glutathione biosynthetic process, in Hepatocytes, Cell Line (PMID 28645576)
- the compound results in increased lactate biosynthetic process, in Hepatocytes, Cell Line (PMID 28645576)
- the compound results in decreased NADH dehydrogenase (ubiquinone) activity, in Hep G2 Cells, Mitochondria (PMID 28645576)
- the compound affects regulation of mitochondrial membrane potential, in Hep G2 Cells (PMID 28645576)
- the compound results in decreased succinate dehydrogenase (ubiquinone) activity, in Hep G2 Cells, Mitochondria (PMID 28645576)
- the compound results in increased superoxide anion generation, in Hepatocytes, Cell Line (PMID 28645576)

Compound: Synthetic Cathinone (MeSH D000094982)
